allopurinol riboside
Homo sapiens, Comparative Toxicogenomics Database, MeSH C021958

Effects on cell and tissue processes:
- [bufalin affects ribonucleoside metabolic process] which results in increased abundance of allopurinol riboside, in A549 Cells (PMID 36924737)
